Myh2 (MGI:MGI:1339710)
Organism: Mus musculus
Type: Gene Ontology causal activity model

Annotated activities:
- Myh2 acts causally upstream of or within response to muscle activity (occurs in striated muscle tissue) [direct assay: PMID 18310078]
Other statements:
- Myh2 (located in A band (part of striated muscle tissue)) [direct assay: PMID 18761673]
- Myh2 (located in actomyosin contractile ring) [direct assay: PMID 15548599]
- Myh2 (located in cell-cell junction) [direct assay: PMID 23793062]
- Myh2 (located in myofibril) [direct assay: PMID 21884692]
- Myh2 (part of muscle myosin complex) [sequence orthology: PMID 18310078]